One subsystem of OptFlux repository model iAK692, a genome-scale metabolic model of an organism that the file does not name: 1 reaction and 1 gene.

1. SP0664, EC 3.1.3.71
   (2R)-O-Phospho-3-sulfolactate + H2O -> (2R)-3-sulfolactate + phosphate  (cytosol)
   Genes: SPLC1_S202370

Subsystem: Cofactor and Prosthetic Group Biosynthesis--coenzyme M biosynthesis